A drug

## Properties
Formula: C29H44O9
Exact mass: 536.2985
Mol weight: 536.65

## Efficacy
Cardiotonic

## Class
Cardiovascular agent
DG01703  Cardiotonic
DG01698  Cardiac glycoside
DG01697  Digitalis cardiac glycoside

This drug is Actodigin (USAN/INN).
KEGG drug D02763

## Classification
Drug groups > Cardiovascular agent > DG01703  Cardiotonic > DG01698  Cardiac glycoside > DG01697  Digitalis cardiac glycoside

## Comment
Digitalis glycoside

## Cross-references
CAS: 36983-69-4
PubChem: 17396921
ChEBI: 177433
LigandBox: D02763
NIKKAJI: J19.343G
